Ectonucleoside triphosphate diphosphohydrolase 7 (gene ENTPD7, UniProt Q9NQZ7, HMDBP07669); also called Lysosomal apyrase-like protein 1, NTPDase 7

Organism: Homo sapiens
EC: 3.6.1.15
Location: Multi-pass membrane protein (Potential); Cytoplasmic vesicle membrane
General function: Involved in hydrolase activity
Specific function: Preferentially hydrolyzes nucleoside 5'-triphosphates. The order of activity with respect to possible substrates is UTP > GTP > CTP
Domains: GDA1_CD39 (PF01150)

Associated metabolites
Calcium; Guanosine triphosphate

Gene Ontology
Function: catalytic activity; hydrolase activity

References
PMID 14702039, PMID 15489334, PMID 15164054, PMID 11278936